Organism: Homo sapiens
Source: UniProt family, family

Members (4):
- PCNX1, PCNX2, PCNX3, PCNX4

Category: Pecanex